Left side:
- L-leucyl-(O-isoindolinone)-L-homoserine [L-leucyl-(O-isoindolinone)-L-homoserine zwitterion]: CHEBI:234545; formula C19H27N3O6, charge 0; SMILES CC(C)C[C@H]([NH3+])C(=O)N[C@@H](CCOc1cc(O)cc2c1C(=O)N[C@@H]2C)C(=O)[O-]
Right side:
- L-leucyl-(O-isoindolinone)-D-homoserine [L-leucyl-(O-isoindolinone)-D-homoserine zwitterion]: CHEBI:234547; formula C19H27N3O6, charge 0; SMILES CC(C)C[C@H]([NH3+])C(=O)N[C@H](CCOc1cc(O)cc2c1C(=O)N[C@@H]2C)C(=O)[O-]
Reaction SMILES (left to right): CC(C)C[C@H]([NH3+])C(=O)N[C@@H](CCOC1=C2\C(=O)N[C@H](C)\C2=C/C(O)=C\1)C(=O)[O-]>>CC(C)C[C@H]([NH3+])C(=O)N[C@H](CCOC1=C2\C(=O)N[C@H](C)\C2=C/C(O)=C\1)C(=O)[O-]
Status: approved, chemically balanced.

Enzymes curated in Swiss-Prot (1 proteins, 1 organisms):
- Uncinocarpus reesii (strain UAMH 1704) (Gymnoascus siglerae): uncI, Epimerase uncI (C4JF80; physiological direction left-to-right; experimental; PMID:40387549)

Literature: PMID:40387549

These participants make up RHEA:85787: L-leucyl-(O-isoindolinone)-L-homoserine = L-leucyl-(O-isoindolinone)-D-homoserine
